ModelSEED biochemistry: EC 1.17.2

7 reactions.

nicotinate:cytochrome 6-oxidoreductase (hydroxylating) (rxn16315): H2O + Niacin + 2 Ferricytochrome <=> 2 H+ + 2 Ferrocytochrome + 6-Hydroxynicotinate. EC 1.17.2.1; KEGG R09473
nicotinate:cytochrome 6-oxidoreductase (hydroxylating) (rxn20273): H2O + Niacin + Oxidized-cytochromes <=> 2 H+ + 6-Hydroxynicotinate + Reduced-cytochromes. EC 1.17.2.1; MetaCyc NICOTINATE-DEHYDROGENASE-RXN; also called nicotinate dehydrogenase (cytochrome); nicotinate hydroxylase; nicotinic acid hydroxylase; not balanced as written (CI:1)
nicotinate:cytochrome 6-oxidoreductase (hydroxylating) (rxn20274): H2O + Niacin + Oxidized-cytochromes <=> 2 H+ + 6-Hydroxynicotinate + Reduced-cytochromes. EC 1.17.2.1; MetaCyc NICOTINATE-DEHYDROGENASE-RXN; also called nicotinate dehydrogenase (cytochrome); nicotinate hydroxylase; nicotinic acid hydroxylase; not balanced as written (CI:1); obsolete duplicate of rxn20273
unnamed reaction (rxn45880): H2O + Niacin + 2 Oxidized-cytochromes <=> 2 H+ + 6-Hydroxynicotinate + 2 Reduced-cytochromes. EC 1.17.2.1; MetaCyc NICOTINATE-DEHYDROGENASE-RXN
lupanine:cytochrome c-oxidoreductase (17-hydroxylating) (rxn16778): H2O + 2 Cytochrome c3+ + Lupanine <=> 2 Cytochrome c2+ + 17-Hydroxylupanine. EC 1.17.2.2; KEGG R09938
lupanine 17-hydroxylase (cytochrome c) (rxn23228): H2O + Lupanine + 2 Cytochromes-C-Oxidized <=> 2 H+ + 17-Hydroxylupanine + 2 Cytochromes-C-Reduced. EC 1.17.2.2; MetaCyc RXN-12887
unnamed reaction (rxn43872): Formate + 2 Oxidized-cytochromes-c553 <=> CO2 + H+ + 2 Reduced-cytochromes-c553. EC 1.17.2.3; MetaCyc 1.2.2.3-RXN